One subsystem of OptFlux repository model iFF708, a genome-scale metabolic model of an organism that the file does not name: 6 reactions.

1. Long-chain-fatty-acid--CoA ligase 3
   coenzyme A + ATP + long-chain carboxylate ⇌ acyl CoAs + diphosphate + AMP  (cytosol)

2. Long-chain-fatty-acid--CoA ligase 4
   coenzyme A + ATP + long-chain carboxylate ⇌ acyl CoAs + diphosphate + AMP  (cytosol)

3. Long-chain-fatty-acid--CoA ligase 1
   coenzyme A + ATP + long-chain carboxylate ⇌ acyl CoAs + diphosphate + AMP  (cytosol)

4. Long-chain-fatty-acid--CoA ligase 2
   coenzyme A + ATP + long-chain carboxylate ⇌ acyl CoAs + diphosphate + AMP  (cytosol)

5. Acetyl-CoA acetyltransferase
   2 acetyl-CoA ⇌ coenzyme A + acetoacetyl-CoA  (cytosol)

6. Acetyl-CoA acetyltransferase
   2 acetyl-CoA ⇌ coenzyme A + acetoacetyl-CoA  (mitochondria)

Subsystem: Fatty acid biosynthesis